Pathway figure: PD-L1 expression and tumor-infiltrating lymphocytes
Paper: PD-L1 expression and tumor-infiltrating lymphocytes. Kurt A Schalper. Oncoimmunology. 2014;3:e29288. PMC4106164
Automatic matches of the figure's words to Homo sapiens gene names (unchecked): FOXP3, CD4, CCL22, IFNGR2, IFNGR1, CCR4, PTEN

Caption: Figure 1. Modulation of PD-L1 levels in breast cancer. Diagram indicating the two major pathways for programmed cell death ligand 1 (PD-L1) upregulation in breast tumor cells. The blue arrows indicate the intracellular (‘intrinsic’) signaling pathway mediated by PI3K/AKT/mTOR activation. The red arrows depict the extracellular-induced (‘extrinsic’) pathway mediated by IFNγ production by TILs and subsequent IFNGRs/JAK/STAT signaling in tumor cells. Anergic cytotoxic T cells are ineffective eliminating tumor cells and they participate in the recruitment of (immune-inhibitory) CD4+Foxp3+regulatory T cells through chemokine secretion. Ultimately, PD-L1 positive tumors show relatively fewer CD8+ and increased CD4+ TILs.
